Causal activity model. Organism: Danio rerio.

1. sequence-specific mRNA binding, enabled by mir223 [PMID 29444433]
   input: cul1a [PMID 29444433]
   part of: miRNA-mediated post-transcriptional gene silencing (input cul1a) [PMID 29444433]
   directly negatively regulates (-) step 2 (cul1a ubiquitin protein ligase activity) [PMID 29444433]

2. ubiquitin protein ligase activity, enabled by cul1a [GO_REF:0000033]
   is causally upstream of or within step 3 (non-canonical NF-kappaB signal transduction) [PMID 29444433]

3. non-canonical NF-kappaB signal transduction
   occurs in: epidermal basal stratum [PMID 29444433]
   part of: neutrophil chemotaxis [PMID 29444433]

4. sequence-specific mRNA binding, enabled by mir223 [PMID 29444433]
   input: cul1b [PMID 29444433]
   part of: miRNA-mediated post-transcriptional gene silencing (input cul1b) [PMID 29444433]
   directly negatively regulates (-) step 5 (cul1b ubiquitin protein ligase activity) [PMID 29444433]

5. ubiquitin protein ligase activity, enabled by cul1b [GO_REF:0000033]
   is causally upstream of or within step 6 (non-canonical NF-kappaB signal transduction) [PMID 29444433]

6. non-canonical NF-kappaB signal transduction
   occurs in: epidermal basal stratum [PMID 29444433]
   part of: neutrophil chemotaxis [PMID 29444433]

7. sequence-specific mRNA binding, enabled by mir223 [PMID 29444433]
   input: tab1 [PMID 29444433]
   part of: miRNA-mediated post-transcriptional gene silencing (input tab1) [PMID 29444433]
   directly negatively regulates (-) step 8 (tab1 activity) [PMID 29444433]

8. activity of tab1 [PMID 29444433]
   is causally upstream of or within step 9 (non-canonical NF-kappaB signal transduction) [PMID 29444433]

9. non-canonical NF-kappaB signal transduction
   occurs in: epidermal basal stratum [PMID 29444433]
   part of: neutrophil chemotaxis [PMID 29444433]

10. sequence-specific mRNA binding, enabled by mir223 [PMID 29444433]
   input: traf6 [PMID 29444433]
   part of: miRNA-mediated post-transcriptional gene silencing (input traf6) [PMID 29444433]
   directly negatively regulates (-) step 11 (traf6 activity) [PMID 29444433]

11. activity of traf6 [PMID 29444433]
   is causally upstream of or within step 12 (non-canonical NF-kappaB signal transduction) [PMID 29444433]

12. non-canonical NF-kappaB signal transduction
   occurs in: epidermal basal stratum [PMID 29444433]
   part of: neutrophil chemotaxis [PMID 29444433]

Gene products: cul1a, cul1b, mir223, tab1, traf6

Model: ZDB-PUB-180223-12